Predicted human protein complexes, hu.MAP 2.0, confidence level 5 of 5 (1 is the highest)

Complex 02908: PDHA2, SYT12, PDK4, PDK3, PDK1, PDK2
Complex 02909: ABHD17A, C5AR2, GSTCD, LPAR6, PTPN1, BMP7, TTK
Complex 02913: OGFOD3, CANX
Complex 02914: CALML5, TYMP, GM2A, IVL
Complex 02915: LARP4B, PRRC2A, MTDH, SNN
Complex 02920: BANF1, CASP2, BBOX1, RTF2, AZI2, TANK
Complex 02921: HOXC10, SNX15
Complex 02924: PIP4K2C, PIP4K2B, PIP4K2A, GPALPP1, HDGFL2, STRADA, DIP2C, PNISR, PPRC1, MEX3C, RFWD3, AFF3, CHD9, NHP2, GRM3
Complex 02926: RPGRIP1, NEK4
Complex 02927: PKNOX1, PBX4
Complex 02928: SELENOK, PRAF2, CISD2, HMOX2, UGT8
Complex 02929: ZNF430, NAP1L2, GXYLT2, ZNF496, PINX1, ZNF93, COIL, NOM1, LYST, FBL
Complex 02931: ZSCAN5A, ZNF696, ZNF629, ZMYM2, IPO8, ZFP1, ZNF7
Complex 02933: ARHGAP24, CTNNBIP1, GSTK1, DKK1, TK2
Complex 02934: GIGYF2, GIGYF1, EIF4E2, CHD7
Complex 02938: C1QTNF2, UBE2Q1, MCMBP, EGLN2, NAPRT
Complex 02939: CYP2W1, HSPA1L, HSPA6
Complex 02941: TMEM237, JCHAIN, BPIFB1, PIGR, EPX, IGHA2
Complex 02944: RABIF, DNM3, DNM1, DNM2, SNX9
Complex 02950: DCAF17, ZMAT3, ACTA2
Complex 02952: MTDH, SND1, SNN
Complex 02956: INTS6L, CSTF2T, CSTF2, CSTF3, CSTF1, MTPN
Complex 02958: TMEM120B, BCL2L13, SIGMAR1, SLC7A1, TMEM11, AGPAT4, ELOVL5, SURF4
Complex 02963: SLC25A31, ZNF684
Complex 02964: ZNF775, ZNF142, CACNG5, HELZ2, PLD1
Complex 02965: CCDC170, CFAP184, MIS18A, FAM81B, PCNT
Complex 02966: VPS45, STX16, RBSN, EHD3
Complex 02967: SPATA1, SCYL2, WNK2, WNK1
Complex 02969: IL12A, F11R
Complex 02973: YTHDC2, ZNF550
Complex 02974: TRIM4, P4HB
Complex 02979: C19orf25, CCDC107, SNAP47, SEC22B, STX18, SCFD1, SCFD2, BNIP1, RINT1, ZW10, NBAS, USE1, BET1
Complex 02981: DTWD2, TUBB8, NAAA
Complex 02983: CLEC16A, RAB39B, WHAMM, KLK8
Complex 02984: NKAPD1, NKTR
Complex 02987: SH3PXD2B, ZNF764, NEBL
Complex 02995: SYNRG, AP1M2, AP1S2, AP1G2
Complex 02997: TMEM25, FIGNL1, LMLN, CES3
Complex 02998: PLSCR1, SPRY2, DYRK2, RTN2, RTN1
Complex 03000: SLC30A3, C5orf34, DNAJA3, THBS3, THBS4